MIR302A (microRNA 302a)
Signalling relations curated in SPIKE. Organism: Homo sapiens.

- Downstream: MIR302A inhibits (-) LEFTY1. Luciferase activity assay [Rosa 2009, PMID 19386261]
- Downstream: MIR302A inhibits (-) LEFTY2. Luciferase activity assay [Rosa 2009, PMID 19386261]
- Downstream: MIR302A inhibits (-) CCND1. Luciferase activity assay [Card 2008, PMID 18710938]